Automatic matches of the figure's words to Homo sapiens gene names (unchecked): SLC27A2, SLTM, ACSL6, ACSL1, ACSL4, ACSL5, ACSL3

Caption: An example of PSCP files in which multiple microarray datasets were analyzed simultaneously. When the pathway tag labeled as 'Cholesterol Synthesis' in Fig. 3 is clicked, the PSCP file is accessed. The numbers displayed proximal to the gene tags (or divided boxes) are the fold changes of the specific genes.
Paper: WholePathwayScope: a comprehensive pathway-based analysis tool for high-throughput data. Ming Yi, et al. BMC Bioinformatics. 2006;7:30-30. PMC1388242, F4
Pathway figure: An example of PSCP files in which multiple microarray datasets were analyzed simultaneously
